Organism: Solorina crocea (Orange chocolate chip lichen) (Lichen croceus)

Sub-pathway: UMP from orotate
Step 2 of 2: Orotidine 5'-phosphate decarboxylase, gene PYRG, UniProt Q9HF68, EC 4.1.1.23
  orotidine 5'-phosphate + H(+) = UMP + CO2 [RHEA:11596]

Pathway: UMP biosynthesis via de novo pathway (pyrimidine metabolism) in Solorina crocea (Orange chocolate chip lichen) (Lichen croceus).
